Nicotinamide ribonucleotide (cpd00355) in ModelSEED biochemistry

formula C11H14N2O8P, charge -1, mass 334.0; SMILES NC(=O)c1ccc[n+]([C@@H]2O[C@H](COP(=O)([O-])[O-])[C@@H](O)[C@H]2O)c1; InChIKey DAYLJWODMCOQEW-TURQNECASA-M

Synonyms: 3-carbamoyl-1-(5-O-phosphonato-beta-D-ribofuranosyl)pyridinium; NMN; Nicotinamide D-ribonucleotide; Nicotinamide mononucleotide; Nicotinamide nucleotide; beta-Nicotinamide D-ribonucleotide; beta-Nicotinamide mononucleotide; beta-Nicotinamide ribonucleotide

KEGG C00455; MetaCyc NICOTINAMIDE_NUCLEOTIDE; ChEBI 14649; BiGG nmn

Formed in:
- H2O + NAD => AMP + 2 H+ + Nicotinamide ribonucleotide (rxn00076, EC 3.6.1.22, 3.6.1.9)
- ATP + N-Ribosylnicotinamide <=> ADP + H+ + Nicotinamide ribonucleotide (rxn01671, EC 2.7.1.22)
- NAD => AMP + Nicotinamide ribonucleotide (rxn05823, EC 6.5.1.2)
- Nicotinamide ribonucleotide [outside] <=> Nicotinamide ribonucleotide [inside] (rxn08995)
- H+ [outside] + Nicotinamide ribonucleotide [outside] <=> H+ [inside] + Nicotinamide ribonucleotide [inside] (rxn09670)
- ATP + D-Ribose + Nicotinamide <=> H2O + ADP + Nicotinamide ribonucleotide (rxn11355)
- NAD + DNA 5'-phosphate <=> AMP + Nicotinamide ribonucleotide + DNA (rxn15043, EC 6.5.1.2)
- NAD + DNA-N <=> AMP + Nicotinamide ribonucleotide (rxn19635, EC 6.5.1.2)
- NAD + BCCP-monomers <=> 2 H+ + Nicotinamide ribonucleotide + DNA-Ligase-L-lysine-adenylate (rxn41894)
- NAD + 3-Hydroxy-Terminated-DNAs + 5-Phospho-terminated-DNAs <=> AMP + H+ + Nicotinamide ribonucleotide + DNA-N (rxn42778, EC 6.5.1.2, 6.5.1.6)
- NAD [inside] + Nicotinamide ribonucleotide [outside] <=> NAD [outside] + Nicotinamide ribonucleotide [inside] (rxn48591)
- H2O + a 5'-end NAD(+)-phospho-ribonucleoside in mRNA <=> 2 H+ + Nicotinamide ribonucleotide + a 5'-end phospho-adenosine-phospho-ribonucleoside in mRNA (rxn54950)
- H2O + a 5'-NAD-capped-[RNA] <=> 2 H+ + Nicotinamide ribonucleotide + a 5'-phospho-adenosine-[RNA] (rxn58978)
Consumed in:
- ATP + H+ + Nicotinamide ribonucleotide <=> NAD + PPi (rxn00105, EC 2.7.7.1, 2.7.7.18)
- H2O + Nicotinamide ribonucleotide => H+ + ribose-5-phosphate + Nicotinamide (rxn00940, EC 3.2.2.14, 3.2.2.6)
- PPi + Nicotinamide ribonucleotide <=> H+ + PRPP + Nicotinamide (rxn00941, EC 2.4.2.12)
- H2O + Nicotinamide ribonucleotide <=> NH3 + Nicotinate ribonucleotide (rxn01669, EC 3.5.1.42)
- H2O + Nicotinamide ribonucleotide <=> Phosphate + N-Ribosylnicotinamide (rxn01670, EC 3.1.3.5)
- H2O [inside] + Nicotinamide ribonucleotide [outside] => H+ [inside] + ribose-5-phosphate [inside] + Nicotinamide [inside] (rxn08996, EC 3.2.2.14)
- H2O + Nicotinamide ribonucleotide => H+ + Nicotinamide + alpha-D-Ribose 5-phosphate (rxn15164, EC 3.2.2.14)